N-Acetyl-D-chondrosamine (cpd00832) in ModelSEED biochemistry

formula C8H15NO6, charge 0, mass 221.0; SMILES CC(=O)N[C@@H]1[C@@H](O)[C@@H](O)[C@@H](CO)O[C@@H]1O; InChIKey OVRNDRQMDRJTHS-CBQIKETKSA-N

Synonyms: 2-(acetylamino)-2-deoxy-alpha-D-galactopyranose; 2-Acetamido-2-deoxy-D-galactose; 2-acetamido-2-deoxy-D-galactopyranose; 2-acetamido-2-deoxy-D-galactose; 2-acetamido-2-deoxy-alpha-D-galactopyranose; N-acetylgalactosamine; GalNAc-alpha; N-Acetyl-D-galactosamine

KEGG C01132; MetaCyc CPD-3604; ChEBI 40356; BiGG acgal

Formed in:
- H2O + GA2 <=> N-Acetyl-D-chondrosamine + LacCer (rxn02495, EC 3.2.1.52)
- H2O + GM2 <=> N-Acetyl-D-chondrosamine + GM3 (rxn06737, EC 3.2.1.52)
- H2O => N-Acetyl-D-chondrosamine (rxn07001, EC 3.2.1.49, 3.2.1.52)
- H2O + N-Acetyl-D-galactosamine 1-phosphate => Phosphate + N-Acetyl-D-chondrosamine (rxn08035, EC 3.1.3.10)
- N-Acetyl-D-chondrosamine [inside] <=> N-Acetyl-D-chondrosamine [outside] (rxn08037)
- H+ [outside] + N-Acetyl-D-chondrosamine [outside] <=> H+ [inside] + N-Acetyl-D-chondrosamine [inside] (rxn11396)
- H2O + N-acetyl-a-D-glucosaminyl-glycoproteins <=> N-Acetyl-D-chondrosamine + General-Glycoprotein-Substrates (rxn17966, EC 3.2.1.49)
- H2O [inside] + ATP [inside] + N-Acetyl-D-chondrosamine [outside] => ADP [inside] + Phosphate [inside] + H+ [inside] + N-Acetyl-D-chondrosamine [inside] (rxn18419, EC 3.6.3.17)
- H2O + G13033 <=> N-Acetyl-D-chondrosamine + G08421 (rxn31349, EC 3.2.1.52)
- H2O + G06780 <=> N-Acetyl-D-chondrosamine + G08421 (rxn31350, EC 3.2.1.52)
- H2O + Globoside <=> N-Acetyl-D-chondrosamine + Globotriaosylceramide (rxn31484)
- H2O + (Gal)2(GlcNAc)2(S)1 <=> N-Acetyl-D-chondrosamine + (Gal)2(GlcNAc)1(S)1 (rxn31533)
- H2O + (Gal)2(GlcNAc)2(S)2 <=> N-Acetyl-D-chondrosamine + (Gal)2(GlcNAc)1(S)1 (rxn31534)
- H2O + IV3GalNAca-Gb4Cer <=> N-Acetyl-D-chondrosamine + Globoside (rxn39563)
- H2O + Core6 <=> N-Acetyl-D-chondrosamine + D-Gal-NAc--Glycoproteins (rxn45315, EC 3.2.1.49)
- H2O + Type II A antigen <=> N-Acetyl-D-chondrosamine + IV2Fuc-nLc4Cer (rxn52576)
- H2O + globoside IV3GalNAc-Gb4Cer <=> N-Acetyl-D-chondrosamine + globoside Gb4Cer (rxn52618)
- H2O + a neolactoside IV(3)-alpha-GalNAc,IV(2)-alpha-Fuc-nLc4Cer(d18:0) <=> N-Acetyl-D-chondrosamine + a neolactoside IV(2)-alpha-Fuc-nLc4Cer(d18:0) (rxn52786)
- H2O + N-Acetyl-alpha-D-galactosaminyl-(1,3)-[alpha-L-fucosyl-(1,2)]-D- galactoside <=> N-Acetyl-D-chondrosamine + alpha-L-Fucosyl-(1->2)-D-galactosyl-R (rxn59617)
Consumed in:
- N-Acetyl-D-chondrosamine + Globoside <=> H2O + Forssman hapten (rxn02921, EC 3.2.1.49)
- N-Acetyl-D-chondrosamine + Trihexosylceramide <=> H2O + Globoside (rxn02922, EC 3.2.1.52)
- N-Acetyl-D-chondrosamine + Protein N-pros-phosphohistidine <=> N-Acetyl-D-galactosamine 6-phosphate + Protein histidine (rxn11878, EC 2.7.1.69)
- ATP + H+ + N-Acetyl-D-chondrosamine <=> ADP + N-Acetyl-alpha-D-galactosamine 1-phosphate (rxn14056, EC 2.7.1.157, 2.7.1.162)
- ATP + N-Acetyl-D-chondrosamine <=> ADP + H+ + N-Acetyl-D-galactosamine 1-phosphate (rxn39925)